Glucosylglycerol biosynthesis in Picosynechococcus sp. (strain ATCC 27264 / PCC 7002 / PR-6) (Agmenellum quadruplicatum)

Class: Glycan metabolism

Member: Glucosylglycerol-phosphate synthase, gene ggpS (SYNPCC7002_A2851), UniProt O65979, EC 2.4.1.213
  ADP-alpha-D-glucose + sn-glycerol 3-phosphate = 2-O-(alpha-D-glucopyranosyl)-sn-glycerol 3-phosphate + ADP + H(+) [RHEA:12881]
